Curated chemical-gene interactions, Comparative Toxicogenomics Database
Organism: organism not stated

Effects on cell and tissue processes:
- the compound affects G-quadruplex DNA formation, in Cell-Free System (PMID 30604962)

Compound: 8-hydroxyguanine (MeSH C024829)
